Adenosylcobalamin(coenzymeB12) in an organism that the file does not name
Subsystem of OptFlux repository model iAK692, a genome-scale metabolic model of an organism that the file does not name. It holds 1 reaction.

Boundary reactions, extra_organism, closed by default: coenzymeB12.